Brain insulin resistance: an early risk factor for Alzheimer's disease development in Down syndrome
Brain insulin resistance: an early risk factor for Alzheimer's disease development in Down syndrome. Eugenio Barone. Neural Regen Res. 2022 Feb;17(2):333-335. PMC8463986, F1

Schematic representation of insulin signaling pathway with highlighted proteins found to be altered in DS brain.Under physiological conditions, binding of insulin to the insulin receptor (IR) leads to IR autophosphorylation on Tyr residues (e.g., Tyr1158/1162/1163), which regulate IR activation. In turn, once activated, IR promotes the phosphorylation of its substrate (insulin receptor substrate-1, IRS1) on specific Tyr residues (e.g., 632). This event drives the activation of the phosphoinositide 3-kinase/Akt (PI3K-Akt) pathways downstream from IRS1. Akt promotes the phosphorylation of several targets, among which are: (1) Akt substrate of 160 (AS160) (on Thr642, activating site) that together with the atypical protein kinase C zeta (PKC), are responsible for the translocation of glucose transporter-4 (GLUT4)-containing vesicles to the plasma membrane to mediate glucose uptake; (2) Hexokinase-II (HKII) a rate-limiting enzyme involved in glucose metabolism and mitochondrial functions; (3) Glycogen synthase kinase 3 beta (GSK3) (on Ser9, inhibitory site), which has a role in energy production; and (4) the mammalian target of rapamycin (mTOR) (on Ser2448, activating site), which regulates protein synthesis and autophagy. Under pathological conditions, IRS1 can be phosphorylated on Ser residues (e.g., Ser307 and Ser636) and this event is responsible for the uncoupling between IR and IRS1. This molecular event is at the base of the insulin resistance phenomenon and means that even if insulin can bind to IR, this latter is not able to promote IRS1 activation. Hence, pathways downstream from IRS1 cannot be activated in response to insulin. Brain insulin resistance is further associated with an impairment of mitochondrial bioenergetics. Mitochondrial failure leads to increased oxidative stress as well as favors the amyloid precursor protein (APP) amyloidogenic cleavage, responsible for APP C-terminal fragment 99 (APP-C99) and eventually beta amyloid (Aβ) accumulation. Increased production of APP-C99 and Aβ can be sustained by the hyperactivation of mTOR, which inhibits autophagy. Finally, among the proteins known to regulate insulin signalling both biliverdin reductase-A (BVR-A) and NAD-dependent deacetylase sirtuin (Sirt1) are known to favor the correct activation of IRS1 and thus the consequent activation of the insulin signalling pathway. Dotted arrows: decreased activity in young Down syndrome (DS); plain arrows/lines: increased activity in DS; red arrows highlight proteins/pathways upregulated or downregulated in DS brain and Ts65dn mice.

Text mining of the figure suggests these Homo sapiens genes: SIRT1, GSK3B, IRS1, MTOR, APP
